Fatty acid biosynthesis in Drosophila melanogaster (Fruit fly)

Class: Lipid metabolism

Member: Very long chain fatty acid elongase 6, gene Baldspot, UniProt Q9VV87, EC 2.3.1.199
  a very-long-chain acyl-CoA + malonyl-CoA + H(+) => a very-long-chain 3-oxoacyl-CoA + CO2 + CoA [RHEA:32727] PMID:26214738
  hexadecanoyl-CoA + malonyl-CoA + H(+) => 3-oxooctadecanoyl-CoA + CO2 + CoA [RHEA:35315] PMID:26214738
  Location: Mitochondrion outer membrane; Multi-pass membrane protein. Endoplasmic reticulum membrane; Multi-pass membrane protein
  Function: Catalyzes the first and rate-limiting reaction of the four reactions that constitute the long-chain fatty acids elongation cycle (PubMed:26214738). This process allows the addition of 2 carbons to the chain of long- and very long-chain fatty acids (VLCFAs) per cycle (PubMed:26214738). Condensing enzyme that elongates fatty acids with 12, 14 and 16 carbons with higher activity toward C16:0 acyl-CoAs (By similarity). Catalyzes the synthesis of unsaturated C16 long chain fatty acids and, to a lesser extent, C18:0 and those with low desaturation degree (By similarity). May participate in the production of saturated and monounsaturated VLCFAs of different chain lengths that are involved in multiple biological processes as precursors of membrane lipids and lipid mediators (By similarity).
  Evidence for the pathway: experimental (PMID:26214738)
Member: Probable malonyl-CoA-acyl carrier protein transacylase, mitochondrial, gene beg, UniProt Q8T3L6, EC 2.3.1.39
  holo-[ACP] + malonyl-CoA = malonyl-[ACP] + CoA [RHEA:41792]
  Location: Mitochondrion
  Evidence for the pathway: by similarity
Member: Very long chain fatty acid elongase F, gene eloF, UniProt Q9VH58, EC 2.3.1.199
  a very-long-chain acyl-CoA + malonyl-CoA + H(+) = a very-long-chain 3-oxoacyl-CoA + CO2 + CoA [RHEA:32727] PMID:17360514
  Location: Endoplasmic reticulum membrane; Multi-pass membrane protein
  Function: Condensing enzyme that elongates saturated and monounsaturated very long chain fatty acids, to yield products up to 30 carbons in length. May also elongate diunsaturated fatty acids. Important for courtship behavior where it probably has a role in female pheromone biosynthesis.
  Evidence for the pathway: experimental (PMID:17360514)
